Organism: Homo sapiens
Source: PhosphoSitePlus regulatory sites

Modified sites with a known effect (6):
- Y1408 phosphorylation: HEEKVAAyDKLEKTK | domain Myosin_tail_1 | process: carcinogenesis, inhibited; cell motility, inhibited | note: upregulates EGFR expression | PMID 31735331
- T1800 phosphorylation: KLQEMEGtVKSKYKA | domain Myosin_tail_1 | function: intracellular localization | process: cytoskeletal reorganization | PMID 18394644
- S1803 phosphorylation: EMEGTVKsKYKASIT | domain Myosin_tail_1 | function: intracellular localization | process: cytoskeletal reorganization | PMID 18394644
- S1808 phosphorylation: VKSKYKAsITALEAK | domain Myosin_tail_1 | function: intracellular localization | process: cytoskeletal reorganization | PMID 18394644
- S1916 phosphorylation: AMNREVSsLKNKLRR | domain Myosin_tail_1 | function: molecular association, regulation; intracellular localization | process: carcinogenesis, induced; exocytosis, induced; cell motility, induced; cell adhesion, induced; cytoskeletal reorganization; cell adhesion, altered | protein binding: HBXIP (induced) | PMID 25544611; 28053086; 29208598; 36970214
- S1943 phosphorylation: RKGAGDGsDEEVDGK | function: molecular association, regulation; intracellular localization | process: cell cycle regulation; carcinogenesis, inhibited; cell adhesion, induced; cell motility, altered; cytoskeletal reorganization | protein binding: S100A4 (disrupted); Cas-L (induced) | PMID 17567956; 18971378; 19826041; 21316371; 22123909; 28053086; 30087119; 30267961

Protein: MYH9 (myosin heavy chain 9)
Protein type: Actin-binding; Motility/polarity/chemotaxis; Motor
UniProt: P35579
